EC 2.4.99.1: beta-galactoside alpha-2,6-sialyltransferase (BRENDA)
Reaction: CMP-N-acetylneuraminate + beta-D-galactosyl-(1->4)-N-acetyl-beta-D-glucosamine = CMP + alpha-N-acetylneuraminyl-(2->6)-beta-D-galactosyl-(1->4)-N-acetyl-beta-D-glucosamine
Class: Transferases > Glycosyltransferases > Transferring other glycosyl groups
Synonyms: (alpha-N-acetyl-neuraminyl-2,3-beta-galactosyl-1,3)-N-acetylgalactosaminide alpha2,6-sialyltransferase 5, 6STase, alpha 2,6-sialyltransferase, alpha 2,6-ST, alpha-(2->6)-sialyltransferase, alpha-2,6-sialyltransferase, alpha2,6 sialyltransferase, alpha2,6-sialyltransferase, alpha2,6-sialyltransferase 1, alpha2,6-sialyltransferase ST6Gal I, alpha2,6-ST, alpha2,6-STase, alpha2,6sialyltransferase-I, alpha2-6 sialyltransferase, antigens, CD75, B-cell antigen CD75, beta-galactoside alpha2,6-sialyltransferase, beta-galactoside alpha2,6-sialyltransferase I, beta-galactoside alpha2,6-sialyltransferase ST6Gal II, beta-galactoside alpha2-6-sialyltransferase-1, beta-galactoside-alpha2,6 sialyltransferase, beta-galactoside-alpha2,6-sialyltransferase, CMP-acetylneuraminate-galactosylglycoprotein sialyltransferase, CMP-acetylneuraminate-glycoprotein sialyltransferase, CMP-N-acetylneuraminic acid-glycoprotein sialyltransferase, cytidine monophosphoacetylneuraminate-galactosylglycoprotein sialyltransferase, Galbeta1,4-GlcNAc alpha2,6 sialyltransferase, HAC1268, hST6Gal-I, More, R-2,6-sialyltransferase, sialotransferase, sialyltransferase, sialyltransferase, cytidine monophosphoacetylneuraminate-galactosylglycoprotein, SiaT, SIAT1, ST-alpha2,6, ST6Gal, ST6Gal I, ST6Gal II, ST6Gal-1, ST6Gal-I, ST6Gal1, ST6GalI, ST6GALNAC2, ST6GalNAcV